Diacylglycerol has a central role in TCR signaling
Diacylglycerol Kinases: Regulated Controllers of T Cell Activation, Function, and Development. Rohan P. Joshi, et al. Int J Mol Sci. 2013 Apr;14(4):6649-6673. PMC3645659, Figure 2

Diacylglycerol has a central role in TCR signaling. Engagement of the TCR leads to the activation of tyrosine kinases and the formation of a multimolecular complex including adapter proteins. PLCγ1 is recruited to and activated by this complex and in turn hydrolyses the phospholipid PIP2 to form membrane-diffusible diacylglycerol (DAG) and cytosolic IP3. DAG activates proteins including RasGRP1, PKCs, and PKD. Activation of RasGRP1 leads to Ras and AKT pathway activation. Activation of PKCs leads to the activation of NF-κB and cytoskeletal repolarization. Activation of PKD leads to integrin activation. IP3, Ras, and PKC-θ signaling cooperate to promote T cell activation through the transcription factors NFAT, AP-1, and NF-κB, respectively. Diacylglycerol kinases (DGKs) phosphorylate DAG to form phosphatidic acid (PA), thereby potentially regulating a broad set of signaling pathways downstream of the TCR.
